Pathway: L-arginine biosynthesis
Organism: Pyrobaculum islandicum (strain DSM 4184 / JCM 9189 / GEO3)

Class: Amino-acid biosynthesis

Member: Putative [LysW]-L-2-aminoadipate/[LysW]-L-glutamate phosphate reductase, gene lysY (Pisl_0276), UniProt A1RR73, EC 1.2.1.103, 1.2.1.106
  [amino-group carrier protein]-C-terminal-N-(1-carboxy-5-oxopentan-1-yl)-L-glutamine + phosphate + NADP(+) = [amino-group carrier protein]-C-terminal-N-(1-carboxy-5-phosphooxy-5-oxopentan-1-yl)-L-glutamine + NADPH + H(+) [RHEA:41948]
  [amino-group carrier protein]-C-terminal-gamma-(L-glutamyl-5-semialdehyde)-L-glutamate + phosphate + NADP(+) = [amino-group carrier protein]-C-terminal-gamma-(5-phospho-L-glutamyl)-L-glutamate + NADPH + H(+) [RHEA:52668]
  Location: Cytoplasm
  Evidence for the pathway: by sequence model
Member: Putative [LysW]-aminoadipate/[LysW]-glutamate kinase, gene lysZ (Pisl_0277), UniProt A1RR74, EC 2.7.2.17, 2.7.2.19
  [amino-group carrier protein]-C-terminal-N-(1,4-dicarboxybutan-1-yl)-L-glutamine + ATP = [amino-group carrier protein]-C-terminal-N-(1-carboxy-5-phosphooxy-5-oxopentan-1-yl)-L-glutamine + ADP [RHEA:41944]
  [amino-group carrier protein]-C-terminal-gamma-(L-glutamyl)-L-glutamate + ATP = [amino-group carrier protein]-C-terminal-gamma-(5-phospho-L-glutamyl)-L-glutamate + ADP [RHEA:52632]
  Location: Cytoplasm
  Function: Involved in both the arginine and lysine biosynthetic pathways. Phosphorylates the LysW-bound precursors glutamate (for arginine biosynthesis), respectively alpha-aminoadipate (for lysine biosynthesis).
  Evidence for the pathway: by sequence model

Sub-pathway: L-arginine from L-ornithine and carbamoyl phosphate
Step 1 of 3: Ornithine carbamoyltransferase, gene argF (Pisl_1807), UniProt A1RVH4, EC 2.1.3.3
  carbamoyl phosphate + L-ornithine = L-citrulline + phosphate + H(+) [RHEA:19513]
  Location: Cytoplasm
  Function: Reversibly catalyzes the transfer of the carbamoyl group from carbamoyl phosphate (CP) to the N(epsilon) atom of ornithine (ORN) to produce L-citrulline.
  Evidence for the pathway: by sequence model
Step 3 of 3: Argininosuccinate lyase, gene argH (Pisl_0281), UniProt A1RR78, EC 4.3.2.1
  2-(N(omega)-L-arginino)succinate = fumarate + L-arginine [RHEA:24020]
  Location: Cytoplasm
  Evidence for the pathway: by sequence model
